TRF5 (SGD:S000005243)
Organism: Saccharomyces cerevisiae S288C
Type: Gene Ontology causal activity model

Annotated activities:
- TRF5 acts in nuclear polyadenylation-dependent snRNA catabolic process [PMID 15935758]
- TRF5 acts in histone mRNA catabolic process [PMID 17179095]
- TRF5 acts in poly(A)-dependent snoRNA 3'-end processing [PMID 16373491]
- TRF5 acts in nuclear polyadenylation-dependent rRNA catabolic process [PMID 18007593]
- TRF5 acts in nuclear polyadenylation-dependent snoRNA catabolic process [PMID 16373491]
- TRF5 acts in nuclear polyadenylation-dependent CUT catabolic process [PMID 18007593]
- TRF5 acts in U4 snRNA 3'-end processing [PMID 16373491]
- TRF5 acts in TRAMP-dependent tRNA surveillance pathway [PMID 16431988]
- TRF5 acts in nuclear polyadenylation-dependent mRNA catabolic process [PMID 16373491]
- TRF5 has poly(A) RNA polymerase activity [PMID 16260630]
Other statements:
- TRF5 (located in nucleolus) [PMID 14562095]
- TRF5 (part of TRAMP complex) [PMID 16374505]
- poly(A) RNA polymerase activity